O-acetyl-ADP-ribose deacetylase
Rhea reaction RHEA:57060

Enzyme classification: EC 3.1.1.106, O-acetyl-ADP-ribose deacetylase
Equation: 2''-O-acetyl-ADP-D-ribose + H2O = ADP-D-ribose + acetate + H(+)
Left side:
- 2''-O-acetyl-ADP-D-ribose [2''-O-acetyl-ADP-D-ribose(2−)]: CHEBI:83767; formula C17H23N5O15P2, charge -2; SMILES CC(=O)O[C@H]1C(O)O[C@H](COP(=O)([O-])OP(=O)([O-])OC[C@H]2O[C@@H](n3cnc4c(N)ncnc43)[C@H](O)[C@@H]2O)[C@H]1O
- H2O [water]: CHEBI:15377; formula H2O, charge 0; SMILES O
Right side:
- ADP-D-ribose [ADP-D-ribose(2−)]: CHEBI:57967; formula C15H21N5O14P2, charge -2; SMILES Nc1ncnc2c1ncn2[C@@H]1O[C@H](COP(=O)([O-])OP(=O)([O-])OC[C@H]2OC(O)[C@H](O)[C@@H]2O)[C@@H](O)[C@H]1O
- acetate: CHEBI:30089; formula C2H3O2, charge -1; SMILES CC(=O)[O-]
- H(+) [hydron]: CHEBI:15378; formula H, charge 1; SMILES [H+]
Reaction SMILES (left to right): CC(=O)O[C@H]1C(O)O[C@H](COP(=O)([O-])OP(=O)([O-])OC[C@H]2O[C@@H](N3/C=N\C4=C(N)N=CN=C43)[C@H](O)[C@@H]2O)[C@H]1O.[H]O[H]>>NC1=C2/N=C\N([C@@H]3O[C@H](COP(=O)([O-])OP(=O)([O-])OC[C@H]4OC(O)[C@H](O)[C@@H]4O)[C@@H](O)[C@H]3O)C2=NC=N1.CC(=O)[O-].[H+]
Status: approved, chemically balanced.
Gene Ontology function: GO:0061463 O-acetyl-ADP-ribose deacetylase activity
Cross-references: EcoCyc RXN0-7013; MetaCyc RXN0-7013

Enzymes curated in Swiss-Prot (31 proteins, 25 organisms):
- Escherichia coli (strain K12): ymdB, O-acetyl-ADP-ribose deacetylase (P0A8D6; experimental; PMID:21257746, PMID:26481419)
- Bos taurus (Bovine): OARD1, ADP-ribose glycohydrolase OARD1 (Q1LZ74; by similarity); MACROD1, ADP-ribose glycohydrolase MACROD1 (Q2KHU5; by similarity)
- Citrobacter koseri (strain ATCC BAA-895 / CDC 4225-83 / SGSC4696): ymdB, O-acetyl-ADP-ribose deacetylase (A8AI35; by sequence model)
- Citrobacter rodentium (strain ICC168) (Citrobacter freundii biotype 4280): ymdB, O-acetyl-ADP-ribose deacetylase (D2TT52; by sequence model)
- Cronobacter sakazakii (strain ATCC BAA-894) (Enterobacter sakazakii): ymdB, O-acetyl-ADP-ribose deacetylase (A7MG20; by sequence model)
- Cronobacter turicensis (strain DSM 18703 / CCUG 55852 / LMG 23827 / z3032): ymdB, O-acetyl-ADP-ribose deacetylase (C9Y0V8; by sequence model)
- Enterobacter cloacae subsp. cloacae (strain ATCC 13047 / DSM 30054 / NBRC 13535 / NCTC 10005 / WDCM 00083 / NCDC 279-56): ymdB, O-acetyl-ADP-ribose deacetylase (D5CE05; by sequence model)
- Enterobacter sp. (strain 638): ymdB, O-acetyl-ADP-ribose deacetylase (A4W960; by sequence model)
- Escherichia coli O157:H7: ymdB, O-acetyl-ADP-ribose deacetylase (P0A8D8; by sequence model)
- Escherichia coli O6:H1 (strain CFT073 / ATCC 700928 / UPEC): ymdB, O-acetyl-ADP-ribose deacetylase (P0A8D7; by sequence model)
- Escherichia fergusonii (strain ATCC 35469 / DSM 13698 / CCUG 18766 / IAM 14443 / JCM 21226 / LMG 7866 / NBRC 102419 / NCTC 12128 / CDC 0568-73): ymdB, O-acetyl-ADP-ribose deacetylase (B7LT90; by sequence model)
- Homo sapiens (Human): MACROD2, ADP-ribose glycohydrolase MACROD2 (A1Z1Q3; physiological direction left-to-right; curator inference; PMID:21257746); MACROD1, ADP-ribose glycohydrolase MACROD1 (Q9BQ69; physiological direction left-to-right; curator inference; PMID:21257746); OARD1, ADP-ribose glycohydrolase OARD1 (Q9Y530; physiological direction left-to-right; curator inference; PMID:21849506)
- Klebsiella variicola (strain 342) (Klebsiella pneumoniae): ymdB, O-acetyl-ADP-ribose deacetylase (B5XXK9; by sequence model)
- Klebsiella variicola (strain At-22): ymdB, O-acetyl-ADP-ribose deacetylase (D3RKJ0; by sequence model)
- Mus musculus (Mouse): Macrod2, ADP-ribose glycohydrolase MACROD2 (Q3UYG8; by similarity); Oard1, ADP-ribose glycohydrolase OARD1 (Q8R5F3; by similarity); Macrod1, ADP-ribose glycohydrolase MACROD1 (Q922B1; by similarity)
- Pantoea vagans (strain C9-1) (Pantoea agglomerans (strain C9-1)): ymdB2, O-acetyl-ADP-ribose deacetylase 2 (E1PL40; by sequence model); ymdB1, O-acetyl-ADP-ribose deacetylase 1 (E1SDF1; by sequence model)
- Rattus norvegicus (Rat): Macrod1, ADP-ribose glycohydrolase MACROD1 (Q8K4G6; by similarity)
- Salmonella agona (strain SL483): ymdB, O-acetyl-ADP-ribose deacetylase (B5F961; by sequence model)
- Salmonella gallinarum (strain 287/91 / NCTC 13346): ymdB, O-acetyl-ADP-ribose deacetylase (B5RBF3; by sequence model)
- Salmonella newport (strain SL254): ymdB, O-acetyl-ADP-ribose deacetylase (B4T2X8; by sequence model)
- Salmonella typhi: ymdB, O-acetyl-ADP-ribose deacetylase (P67342; by sequence model)
- Salmonella typhimurium (strain LT2 / SGSC1412 / ATCC 700720): ymdB, O-acetyl-ADP-ribose deacetylase (P67341; by sequence model)
- Shigella dysenteriae serotype 1 (strain Sd197): ymdB, O-acetyl-ADP-ribose deacetylase (Q32E73; by sequence model)
- Shigella flexneri serotype 5b (strain 8401): ymdB, O-acetyl-ADP-ribose deacetylase (Q0T5Z6; by sequence model)
- Xenopus laevis (African clawed frog): macrod2, ADP-ribose glycohydrolase MACROD2 (Q6PAV8; by similarity)

Literature: PMID:26481419, PMID:21257746
